Type: protein
Organism: Homo sapiens

Targets:
1. [this protein] up-regulates Cell_migration (phenotype) (indirect). PMID 33125874
2. [this protein] up-regulates Myelination (phenotype) (indirect). NBK6142
3. [this protein] down-regulates PPARG (indirect). PMID 29205155
4. [this protein] is a component of GLI1/[this protein] (complex). PMID 32766732
5. [this protein] increases the expression of BMP2 by transcriptional regulation (indirect). PMID 16880529
6. [this protein] increases the expression of FOXF1 by transcriptional regulation (indirect). PMID 23034409
7. [this protein] increases the expression of GLI1 by transcriptional regulation (indirect). PMID 16571352
8. [this protein] increases the expression of HHIP by transcriptional regulation (indirect). PMID 16571352
9. [this protein] increases the expression of IFITM5 by transcriptional regulation (indirect). PMID 23530031
10. [this protein] up-regulates the quantity of OLIG2 by transcriptional regulation (indirect). NBK6142
11. [this protein] increases the expression of PTCH1 by transcriptional regulation (indirect). PMID 16571352

Regulator: GLI2
Identifier: P10070
Protein name: Transcription activator GLI2